Cellular senescence and the SASP
Cellular senescence: the good, the bad and the unknown. Weijun Huang, et al. Nat Rev Nephrol. 2022 Aug 3 ;18(10):611-627. PMC9362342, F1

DNA damage secondary to radiation, chemical agents or accumulation of reactive oxygen species (ROS) is the main cause of cellular senescence-inducing stress. Proliferation-induced telomere shortening can also activate the DNA damage response, which in turn leads to activation of the p53–p21 pathway, inhibition of cyclin-dependent kinase (CDK)–cyclin complexes and formation of the DREAM complex, which represses cell-cycle genes, leading to cell-cycle arrest and senescence. Activated p21 can also induce further ROS production, forming a vicious circle. In addition, impaired mitophagy can lead to mitochondrial dysfunction and excessive ROS production. ROS can induce senescence independently of the DNA damage response by activating the p16–RB pathway via activation of ERK, which inhibits BMI1 and thereby enables activation of p16, and by activating p38MAPK signalling, which upregulates ETS2 and in turn activates p16, and by inhibiting NAD+, which leads to reduced expression of sirtuin 1 and activation of FOXO3, which activates p53. P16 inhibits the formation of CDK4/6–cyclin D complexes and thereby promotes formation of the RB–2F complex, which inhibits the transcription of cell-cycle genes. Oncogene activation can activate the p53–p21 pathway not only via the DNA damage response, but also via the ARF–MDM2 signalling. In addition, oncogene activation can activate the p16–RB pathway via p38MAPK signalling. Loss of tumour suppressor genes induces senescence via Akt–mTOR signalling, which activates p53. Other factors that regulate the p53–p21 pathway include α-Klotho, MBP1 and p300. Epigenetic alterations such as methylation (Me) and acetylation (Ac) can induce senescence through the p16–RB pathway. NF-κB signalling regulates the senescence-associated secretory phenotype (SASP) and together with the transcription factor C/EBPβ, co-activates promoters of SASP genes, such as those that encode pro-inflammatory cytokines. The DNA damage response protein ATM together with NEMO activates the NF-κB–C/EBPβ signalling pathway. ROS can activate the SASP not only by promoting nuclear translocation of NEMO and activation of ATM, but also by inhibiting sirtuin 1 and activating p38MAPK and TGFβ, which in turn activate NF-κB. Heat shock, metabolic disorders, mechanical damage and endoplasmic reticulum (ER) stress can also activate the NF-κB–C/EBPβ pathway via p38MAPK signalling. Cytoplasmic DNA accumulation can trigger aberrant activation of cGAS-STING cytoplasmic DNA sensors and promote the SASP via activation of NF-κB. Impairment of autophagy hampers degradation of the transcription factor GATA4, which activates NF-κB and leads to initiation of the SASP. Notably, oncogenic Ras can activate C/EBPβ via ERK–p90 signalling and histone epigenetic changes can regulate the SASP independently of the NF-κB–C/EBPβ pathway. ARF, ADP-ribosylation factor; BMI1, B lymphoma Mo-MLV insertion region 1 homologue; cGAS, cyclic GMP–AMP synthase; CHK, checkpoint kinase; ERK, extracellular regulated protein kinases; ETS2, E26 transformation-specific proto-oncogene 2; E2F, early 2 factor; FOXO3, forkhead box protein O3; IKK, IκB kinase; MDM, mouse double minute 2; MSK, mitogen- and stress-activated protein kinase; NEMO, NF-κB essential modulator; STING, stimulator of interferon genes.

Automatic matches of the figure's words to Homo sapiens gene names (unchecked): BMI1, FOXO3, MDM2, MTOR, ETS2, CDK4, ATR, ATM, GATA4, CXCL1
Automatic matches of the figure's words to Mus musculus gene names (unchecked): Bmi1, ac, Foxo3, ras, Mdm2, Mtor, Ets2, Cdk4, Atr, Atm, Gata4, Cxcl1
